Pathway figure: Proposed model for metformin’s action
Paper: Metformin extends C. elegans lifespan through lysosomal pathway. Jie Chen, et al. eLife. 2017;6:e31268. PMC5685485, Figure 6—figure supplement 1

Caption: Under normal condition, v-ATPase is in an active conformation, which mediates lysosomal amino acid signaling to recruit and activate TORC1. Metformin treatment may target v-ATPase and change its conformation, leading to the dissociation and inactivation of TORC1. Meanwhile, v-ATPase-Regulator may act as a platform for the docking of AXIN/LKB1 and subsequent activation of AMPK.
